# geraniol:NAD+ oxidoreductase
KEGG reaction R10308

## Equation
Geraniol + NAD+ <=> Geranial + NADH + H+

## Compounds
- NAD+ (C00003, C21H28N7O14P2)
- NADH (C00004, C21H29N7O14P2)
- H+ (C00080, H)
- Geranial (C01499, C10H16O)
- Geraniol (C01500, C10H18O)

## Substrate-product pairs
- NAD+ / NADH (RC00001)
- Geranial / Geraniol (RC00649)

## Pathways
- Pinene, camphor and geraniol degradation (map00907)
- Microbial metabolism in diverse environments (map01120)

## Enzymes
- geraniol dehydrogenase (NAD+) (EC 1.1.1.347)

## Orthologs
- geraniol dehydrogenase (NAD+) (geoA, K19653)

## Comment
- NADP+ (ec 1.1.1.183, see R03581)

## Cross-references
- RHEA: 34350
